A biochemical reaction

## Equation
L-Proline + 2-Oxoglutarate + Oxygen <=> Hydroxyproline + Succinate + CO2

## Compounds
  Oxygen (C00007, O2)
  CO2 (C00011, CO2)
  2-Oxoglutarate (C00026, C5H6O5)
  Succinate (C00042, C4H6O4)
  L-Proline (C00148, C5H9NO2)
  Hydroxyproline (C01157, C5H9NO3)

## Substrate-product pairs
  L-Proline / Hydroxyproline (RC00478)

## Pathways
  Arginine and proline metabolism (map00330)
  Metabolic pathways (map01100)

Name of this reaction: L-proline,2-oxoglutarate:oxygen oxidoreductase (4-hydroxylating)
KEGG reaction R01252

## Enzymes
  procollagen-proline 4-dioxygenase (EC 1.14.11.2)
  L-proline trans-4-hydroxylase (EC 1.14.11.57)

## Orthologs
  prolyl 4-hydroxylase (P4HA, K00472): human P4HA3, P4HA1, P4HA2; Arabidopsis AT1G20270, P4H5, P4H13, AT-P4H-1, P4H2, AT3G28480, AT3G28490, AT4G25600, AT4G33910, AT4G35810, AT4G35820, AT5G18900, AT5G66060

## Cross-references
  RHEA: 51511
